# odhA to odhB operon

Organism: Bacillus subtilis 168
Source: SubtiWiki

Genes in order:
1. odhA (BSU_19370): 2-oxoglutarate dehydrogenase (E1 subunit)
2. odhB (BSU_19360): 2-oxoglutarate dehydrogenase complex

Repressed by: ccpA
Sigma factor: sigA
